2-carbomethoxy-3-tropinone (cpd25834) in ModelSEED biochemistry

formula C10H16NO3, charge 1, mass 197.0; SMILES COC(=O)[C@H]1C(=O)C[C@@H]2CC[C@H]1[NH+]2C; InChIKey WXEMSGQRTGSYOG-LKEWCRSYSA-O

Synonyms: (1R,2R,5S)-2-(methoxycarbonyl)-8-methyl-3-oxo-8-azoniabicyclo[3.2.1]octane; 2beta-carbomethoxy-3-tropinone; ecgonone methyl ester; methyl (1R,2R,5S)-8-methyl-3-oxo- 8-azabicyclo[3.2.1]octane-2-carboxylate; methyl (1R,2R,5S)-8-methyl-3-oxo-8-azabicyclo[3.2.1]octane-2-carboxylate; methyl ecgonone

MetaCyc CPD-9775; ChEBI 66941

Formed in:
- 4-(1-methyl-5-hydroxy-2-pyrrolidinyl)-3-oxobutanoate methyl ester <=> H2O + 2-carbomethoxy-3-tropinone (rxn25439)
- Methyl ecgonine => 2 H+ + 2-carbomethoxy-3-tropinone (rxn25442)
- NADP + Methyl ecgonine <=> NADPH + H+ + 2-carbomethoxy-3-tropinone (rxn45847, EC 1.1.1.334)